Organism: Rhodococcus jostii (strain RHA1)

Sub-pathway: L-phenylalanine from phenylpyruvate (PDH route)
Step 1 of 1: Phenylalanine dehydrogenase, gene RHA1_ro01628, UniProt Q0SG95, EC 1.4.1.20
  L-phenylalanine + NAD(+) + H2O = 3-phenylpyruvate + NH4(+) + NADH + H(+) [RHEA:21408] PMID:31478186
  Function: Catalyzes the reversible NAD(+)-dependent oxidative deamination of L-phenylalanine to phenylpyruvate.
  Evidence for the pathway: by similarity

Pathway: L-phenylalanine biosynthesis (amino-acid biosynthesis) in Rhodococcus jostii (strain RHA1).
